Class: enzyme

Ligands:
1. 5H3'FPE (inhibitor, inhibition; pIC50 6.4; human; PMID 23600958)
2. 5H78PF (inhibitor, inhibition; pIC50 7.8; human; PMID 23600958)
3. polyphyllin H (inhibitor, competitive; pKi 5.5; human; PMID 39210686)

Target: CYP1A2
Family: CYP1 family
Genes: human CYP1A2; mouse Cyp1a2; rat Cyp1a2